Mreg (MGI:MGI:2151839)
GO-CAM causal activity model. Organism: Mus musculus.

Annotated activities:
- Mreg acts causally upstream of or within melanocyte differentiation [mutant phenotype: PMID 2379821]
- Mreg acts causally upstream of or within melanosome transport [direct assay: PMID 22275436]
- Mreg acts causally upstream of or within anagen (occurs in hair) [mutant phenotype: PMID 15550542]
- Mreg acts causally upstream of or within developmental pigmentation [mutant phenotype: PMID 15550542]
- Mreg acts causally upstream of or within pigmentation [mutant phenotype: PMID 7828830]
- Mreg has protein binding; input Dctn1 [physical interaction: PMID 23523350]
- Mreg has protein binding; input Rilp [physical interaction: PMID 23523350]
Other statements:
- Mreg (located in melanosome) [direct assay: PMID 22275436]
- Mreg (part of protein-containing complex) [direct assay: PMID 22275436]